Reactions of EC class 1.17.99 outside named pathways (BKMS-react)

- limonene dehydrogenase (EC 1.17.99.8): (R)-limonene + H2O + acceptor = (+)-perillyl alcohol + reduced acceptor
   note: natural substrates, generic
   ids: MetaCyc RXN-20139; BRENDA BR53027
- 3-oxo-DELTA1-steroid hydratase/dehydrogenase (EC 1.17.99.11): a 3-oxo-DELTA1-steroid + H2O + acceptor = a steroid 1,3-dione + reduced acceptor
   note: natural substrates, generic
   ids: MetaCyc RXN-21497; BRENDA BR53184
- 3-oxo-DELTA1-steroid hydratase/dehydrogenase (EC 1.17.99.11): 3-Oxo-Delta1-steroid + H2O <=> 1-Hydroxy-3-oxo-steroid
   note: natural substrates, generic
   ids: MetaCyc RXN-21498; BRENDA BR53185
- 3-oxo-DELTA1-steroid hydratase/dehydrogenase (EC 1.17.99.11): a 1-hydroxy-3-oxo-steroid + acceptor = a steroid 1,3-dione + reduced acceptor
   note: natural substrates, generic
   ids: MetaCyc RXN-21499; BRENDA BR53186
-  (EC 1.17.99): 2,4-xylenol + acceptor + H2O = 3-methyl-4-hydroxybenzaldehyde + reduced acceptor
   note: natural substrates, generic
   ids: MetaCyc RXN-16969; BRENDA BS287776
- steroid C-25 hydroxylase (EC 1.17.99.10): cholecalciferol + acceptor + H2O = 25-hydroxycholecalciferol + reduced acceptor
   note: natural substrates, generic
   ids: MetaCyc RXN-21493; BRENDA BS457124
- steroid C-25 hydroxylase (EC 1.17.99.10): cholesterol + acceptor + H2O = 25-hydroxycholesterol + reduced acceptor
   note: natural substrates, generic
   ids: MetaCyc RXN-19741; BRENDA BS457126
- steroid C-25 hydroxylase (EC 1.17.99.10): cholesta-1,4-dien-3-one + acceptor + H2O = 25-hydroxycholesta-1,4-dien-3-one + reduced acceptor
   note: natural substrates, generic
   ids: MetaCyc RXN-21429; BRENDA BS457858
- 3alpha,7alpha,12alpha-trihydroxy-5beta-cholestanoyl-CoA 24-hydroxylase (EC 1.17.99.3): (25R)-3alpha,7alpha,12alpha-trihydroxy-5beta-cholestan-26-oyl-CoA + H2O + acceptor = (24R,25R)-3alpha,7alpha,12alpha,24-tetrahydroxy-5beta-cholestan-26-oyl-CoA + reduced acceptor
   note: natural substrates, generic
   ids: KEGG R07374; MetaCyc 1.17.99.3-RXN; BRENDA BR48557
- epoxyqueuosine reductase (EC 1.17.99.6): tRNA queuine + Acceptor + H2O <=> Epoxyqueuosine in tRNA + Reduced acceptor
   note: natural substrates, generic, nucleotide
   ids: 
- heme a synthase (EC 1.17.99.9): Heme I + Acceptor + H2O <=> Hydroxyheme I + Reduced acceptor
   note: natural substrates, generic
   ids: 
- heme a synthase (EC 1.17.99.9): Hydroxyheme I <=> Heme A + H2O
   note: natural substrates
   ids: 
- 3-oxo-DELTA1-steroid hydratase/dehydrogenase (EC 1.17.99.11): androsta-1-ene-3,17-dione + H2O + oxidized electron carrier = androstan-1,3,17-trione + reduced two electron carrier
   note: natural substrates, generic
   ids: MetaCyc RXN-21494
- 3-oxo-DELTA1-steroid hydratase/dehydrogenase (EC 1.17.99.11): Delta1-dihydrotestosterone + H2O + oxidized electron carrier = 17-hydroxyandrostan-1,3-dione + reduced two electron carrier
   note: natural substrates, generic
   ids: MetaCyc RXN-21495
- 3-oxo-DELTA1-steroid hydratase/dehydrogenase (EC 1.17.99.11): 1-testosterone + H2O + acceptor = 1,17-dihydroxy-androstan-3-one + reduced acceptor
   note: natural substrates, generic
   ids: BRENDA BS457047